Organism: Methanococcus aeolicus (strain ATCC BAA-1280 / DSM 17508 / OCM 812 / Nankai-3)

Sub-pathway: UDP from UMP (UMPK route)
Step 1 of 1: Uridylate kinase, gene pyrH (Maeo_0744), UniProt A6UV05, EC 2.7.4.22
  UMP + ATP = UDP + ADP [RHEA:24400]
  Regulation: Inhibited by UTP.
  Location: Cytoplasm
  Evidence for the pathway: by sequence model

Sub-pathway: CTP from UDP
Step 2 of 2: CTP synthase, gene pyrG (Maeo_0174), UniProt A6UTE4, EC 6.3.4.2
  UTP + L-glutamine + ATP + H2O = CTP + L-glutamate + ADP + phosphate + 2 H(+) [RHEA:26426]
  L-glutamine + H2O = L-glutamate + NH4(+) [RHEA:15889]
  UTP + NH4(+) + ATP = CTP + ADP + phosphate + 2 H(+) [RHEA:16597]
  Regulation: Allosterically activated by GTP, when glutamine is the substrate; GTP has no effect on the reaction when ammonia is the substrate. The allosteric effector GTP functions by stabilizing the protein conformation that binds the tetrahedral intermediate(s) formed during glutamine hydrolysis. Inhibited by the product CTP, via allosteric rather than competitive inhibition.
  Evidence for the pathway: by sequence model

Pathway: CTP biosynthesis via de novo pathway (pyrimidine metabolism) in Methanococcus aeolicus (strain ATCC BAA-1280 / DSM 17508 / OCM 812 / Nankai-3).
